Ligand: HG-10-102-01
Type: synthetic organic

Targets:
1. Janus kinase 2 [JAK2] (inhibitor, inhibition; pKi 5.5; human; PMID 22591441)
2. leucine rich repeat kinase 2 [LRRK2] (inhibitor, inhibition; pIC50 7.9; human)
3. leucine rich repeat kinase 2 [LRRK2] (inhibitor, inhibition; pIC50 7.6; human)
4. leucine rich repeat kinase 2 [LRRK2] (inhibitor, inhibition, selective; pKi 8.5; human; PMID 22591441)